# 4-hydroxyphenylacetate 3-monooxygenase small chain (hpaC, PA4092)

Organism: Pseudomonas aeruginosa PAO1
Location: Unknown
General function: carbon utilization, oxidation-reduction process, benzene-containing compound metabolic process, 4-hydroxyphenylacetate metabolic process, cellular catabolic process
Specific function: riboflavin reductase (NADPH) activity, oxidoreductase activity, acting on NAD(P)H, NAD binding, FMN binding, oxidoreductase activity

## Gene Ontology
Function: riboflavin reductase (NADPH) activity; oxidoreductase activity, acting on NAD(P)H; NAD binding; FMN binding; oxidoreductase activity
Process: carbon utilization; oxidation-reduction process; benzene-containing compound metabolic process; 4-hydroxyphenylacetate metabolic process; cellular catabolic process